# Melamine + H2O <=> Ammeline + Ammonia
KEGG reaction R06968

Equation:
Melamine + H2O <=> Ammeline + Ammonia

Compounds:
  H2O (C00001, H2O)
  Ammonia (C00014, NH3)
  Ammeline (C08733, C3H5N5O)
  Melamine (C08737, C3H6N6)

Substrate-product pairs:
  Ammeline / Melamine (RC01427)

Pathways:
  Atrazine degradation (map00791)
  Microbial metabolism in diverse environments (map01120)

Enzymes:
  melamine deaminase (EC 3.5.4.45)
  atrazine chlorohydrolase (EC 3.8.1.8)

Orthologs:
  atrazine chlorohydrolase (atzA, K05394)
  melamine deaminase (triA, K21593)

Comment:
  melamine aminohydrolase, TriA

Cross-references:
  RHEA: 26200
